Enzyme: methenyltetrahydrofolate cyclohydrolase
EC 3.5.4.9
Class: Hydrolases > Acting on carbon-nitrogen bonds, other than peptide bonds > In cyclic amidines
Systematic name: 5,10-methenyltetrahydrofolate 5-hydrolase (ring-opening)
Also called: Citrovorum factor cyclodehydrase; cyclohydrolase; formyl-methenyl-methylenetetrahydrofolate synthetase (combined); 5,10-methenyltetrahydrofolate 5-hydrolase (decyclizing)

Reaction:
* 5,10-methenyltetrahydrofolate + H2O = 10-formyltetrahydrofolate

Reactions in KEGG:
* 5,10-Methenyltetrahydrofolate + H2O <=> 10-Formyltetrahydrofolate + H+ (R01655)

Substrates:
* 5,10-methenyltetrahydrofolate; H2O

Products:
* 10-formyltetrahydrofolate

Pathways:
* One carbon pool by folate (map00670)
* Carbon fixation pathways in prokaryotes (map00720)
* Metabolic pathways (map01100)
* Microbial metabolism in diverse environments (map01120)

Comment:
* In eukaryotes, the enzyme occurs as a trifunctional enzyme that also has methylenetetrahydrofolate dehydrogenase (NADP+) (EC 1.5.1.5) and formate---tetrahydrofolate ligase (EC 6.3.4.3) activity. In some prokaryotes, it occurs as a bifunctional enzyme that also has dehydrogenase (EC 1.5.1.5) activity or formimidoyltetrahydrofolate cyclodeaminase (EC 4.3.1.4) activity.

Orthologs:
* methenyltetrahydrofolate cyclohydrolase (fchA, K01500)
* methylenetetrahydrofolate dehydrogenase (NADP+) / methenyltetrahydrofolate cyclohydrolase / formyltetrahydrofolate synthetase (MTHFD, K00288): human MTHFD1; budding yeast MIS1, ADE3
* methylenetetrahydrofolate dehydrogenase(NAD+) / 5,10-methenyltetrahydrofolate cyclohydrolase (MTHFD2, K13403): human MTHFD2, MTHFD2L
* methylenetetrahydrofolate dehydrogenase (NADP+) / methenyltetrahydrofolate cyclohydrolase (folD, K01491): Arabidopsis AT2G38660, AT3G12290, AT4G00600, EMB3127; E. coli folD

History:
* EC 3.5.4.9 created 1961

References:
* Rabinowitz JC and Pricer WE. The enzymatic synthesis of N10-formyltetrahydrofolic acid and its role in ATP formation during formiminoglycine degradation. J Am Chem Soc 78:4176-4178 (1956)
* TABOR H and WYNGARDEN L. The enzymatic formation of formiminotetrahydrofolic acid, 5,10-methenyltetrahydrofolic acid, and 10-formyltetrahydrofolic acid in the metabolism of formiminoglutamic acid. J Biol Chem 234:1830-46 (1959) PMID:13672973
